L-lysine oxidase
Rhea reaction RHEA:14437

Enzyme classification: EC 1.4.3.14, L-lysine oxidase
Equation: L-lysine + O2 + H2O = 6-amino-2-oxohexanoate + H2O2 + NH4(+)
Participants:
- L-lysine [L-lysinium(1+)]: CHEBI:32551; formula C6H15N2O2, charge 1; SMILES [NH3+]CCCC[C@H]([NH3+])C(=O)[O-]
- O2 [dioxygen]: CHEBI:15379; formula O2, charge 0; SMILES O=O
- H2O [water]: CHEBI:15377; formula H2O, charge 0; SMILES O
- 6-amino-2-oxohexanoate [6-amino-2-oxohexanoic acid zwitterion]: CHEBI:58183; formula C6H11NO3, charge 0; SMILES [NH3+]CCCCC(=O)C(=O)[O-]
- H2O2 [hydrogen peroxide]: CHEBI:16240; formula H2O2, charge 0; SMILES OO
- NH4(+) [ammonium]: CHEBI:28938; formula H4N, charge 1; SMILES [NH4+]
Reaction SMILES (left to right): [NH3+]CCCC[C@H]([NH3+])C(=O)[O-].O=O.[H]O[H]>>[NH3+]CCCCC(=O)C(=O)[O-].[H]OO[H].[H][N+]([H])([H])[H]
Status: approved, chemically balanced.
Gene Ontology function: GO:0050029 L-lysine oxidase activity
Cross-references: MetaCyc L-LYSINE-OXIDASE-RXN; KEGG R00447
Specific form of: an L-alpha-amino acid + O2 + H2O = a 2-oxocarboxylate + H2O2 + NH4(+) (RHEA:13781)

Enzymes curated in Swiss-Prot (6 proteins, 6 organisms):
- Bungarus fasciatus (Banded krait) (Pseudoboa fasciata): L-amino-acid oxidase (A8QL52; experimental; PMID:19393676)
- Daboia siamensis (Eastern Russel's viper) (Daboia russelii siamensis): L-amino-acid oxidase (Q4F867; experimental; PMID:19523971)
- Hebeloma cylindrosporum: L-amino-acid oxidase 4 (S4S6Z0; physiological direction left-to-right; experimental; PMID:30631897, PMID:32852125, PMID:39152524)
- Ophiophagus hannah (King cobra) (Naja hannah): L-amino-acid oxidase (P81383; experimental; PMID:2044840)
- Pseudomonas sp. (strain AIU 813): laao, L-amino acid oxidase/monooxygenase (W6JQJ6; experimental; PMID:22704811, PMID:24693490, PMID:29511608)
- Rhodococcus opacus (Nocardia opaca): L-amino acid oxidase (Q8VPD4; experimental)

Literature: PMID:39152524, PMID:6101334, PMID:24738050, PMID:12460113, PMID:22490662
